A biochemical reaction

## Equation
Dibenzothiophene + 2 Reduced FMN + 2 Oxygen <=> Dibenzothiophene-5,5-dioxide + 2 FMN + 2 H2O

## Compounds
- H2O (C00001, H2O)
- Oxygen (C00007, O2)
- FMN (C00061, C17H21N4O9P)
- Reduced FMN (C01847, C17H23N4O9P)
- Dibenzothiophene (C20125, C12H8S)
- Dibenzothiophene-5,5-dioxide (C21150, C12H8O2S)

## Substrate-product pairs
- FMN / Reduced FMN (RC00126)
- Dibenzothiophene / Dibenzothiophene-5,5-dioxide (RC03380)

The reaction described above: dibenzothiophene,FMNH2:oxygen oxidoreductase
KEGG reaction R11163

## Enzymes
- dibenzothiophene monooxygenase (EC 1.14.14.21)

## Comment
- two-step reaction (see R11161+R11162)

## Cross-references
- RHEA: 49075
